SynGO synapse annotation of Rpl8
GO-CAM causal activity model. Organism: Mus musculus.
Rationale: 14/5/2018 Pim rule: NAS_CPLX_1 rationale: Polyribosomes are present in dendritic spines (PMID:12165474, electron microscopy). RL8 is a generally accepted constituent of the ribosome. No functions of RL8 are known independent from the ribosomal complex. Inference to term 'ribosome (GO:0005840)' part_of 'postsynapse (GO:0098794)' is trivial. C_ref CC: PMID:12165474 (dendritic spine head) P_inf CC: SynGO ID #625 P_inf CC additional: - Bayes et al.(2012), PMID:23071613, TableS1, prep:psd - Distler et al.(2014), PMID:25211037, Table S1, prep:synapse Complex membership: RL8 protein is a fixed member of the 60S ribosomal subunit complex. - Shown in crystal structure (PMID:28138070, see Fig.1, name: ul2) - GO annotations to 'structural constituent of ribosome' (ISO and IEA). Experimental description: Briefly adult mouse brains (2-16 months, 20 animals, 10 g wet weight) were homogenized ... p. 915
Gene products: Rpl8

Annotated activities:
1. activity of Rpl8 [PMID 16452087]
   occurs in: ribosome (part of postsynapse) [PMID 16452087]